Role of Cross Talk between PI3-Kinase and ERK/MAP Kinase Pathways in Artery-Vein Specification
Role of Cross Talk between PI3-Kinase and ERK/MAP Kinase Pathways in Artery-Vein Specification. Charles C. Hong, et al. Circ Res. ;103(6):573-579. PMC2768581, F2

This model is based largely on findings in zebrafish, plus Foxc1/2 and COUP-TFII results in mice (noted by dashed arrows). Shh, expressed in the notochord and hypochord (on top), induces VEGF expression in nearby somites. By a process yet to be fully determined, VEGF activates the PLCγ-ERK/MAPK pathway only in the dorsal angioblasts (pink circle), which will develop into aortic endothelial cells. ERK activation results in Notch activation (indicated by Notch and Dll4 expression) via the transcriptional factors Foxc1/2. Notch signaling induces arterial differentiation (indicated by the arterial marker EphrinB2 expression). In the arterial progenitor cells, Grl, induced by Foxc1/2, blocks venous differentiation (indicated by the venous marker EphB4 expression. In the ventral angioblasts (blue circle), VEGF activates the PI3K/AKT pathway, which inhibits the PLCγ-ERK/MAPK pathway, possibly by a direct inhibition of Raf by AKT. AKT signaling is hypothesized to induce expression of COUP-TFII, which blocks arterial differentiation (also EphrinB2 expression). In this model, a gradient of VEGF along the dorsal-ventral axis is postulated to govern whether VEGF receptor activates PI3K or ERK signaling. For simplicity, the artery-vein specification is depicted here as occurring following the midline convergence of endothelial progenitors, but evidence suggests that this occurs earlier in zebrafish embryos. Schematic figure is based on discussions presented in Lamont and Childs.

Possible Homo sapiens genes, matched automatically to the figure's text: SHH, FOXC1, EPHB4
